# The Voltage-driven Flipping Zwitterionic Artificial Channel (VF-ZAC) Family (TC 2.B.61)

Transporter Classification Database family. Class 2: Electrochemical Potential-driven Transporters; subclass 2.B: Nonribosomally synthesized porters.

The Voltage-driven Flipping Zwitterionic Artificial Channel (VF-ZAC) Family Yan et al. 2021 developed a voltage-sensitive artificial transmembrane channel by mimicking the dipolar structure of the natural alamethicin channel. The artificial channel featured a zwitterionic structure and could undergo voltage-driven flipping in the lipid bilayers. This flipping of the channels could lead to their directional alignment in the bilayers and rectifying behavior for ion transport (Yan et al. 2021).